# CDKN2A
Organism: Homo sapiens
Identifier: Q8N726
Protein name: Tumor suppressor ARF

Regulation collected from pathway and interaction resources:
MDM2 (E3 ubiquitin-protein ligase Mdm2) inhibits CDKN2A [BioGRID, HINT, HPRD, IntAct, KEGG, Lit-BM-17, SPIKE, Wang; PMID 10801444, 10822382, 10871849, 12630860, 18418067, 21133853, 9529248, 11223036, 12085228, 12582152, 15355988, 16173922, 17909018, 18583933, 19049976, 19166854, 20713054, 9529249, 9724636, 12740913, 12167711, 14612427, 16107876, 17116689, 17426254, 18467333, 18541670, 18813780, 20395212, 22120712, 24769896, 25809483, 9653180]
CDK4 (Cyclin-dependent kinase 4) acts on CDKN2A [BioGRID, HINT, HPRD, IntAct, KEGG, Lit-BM-17, MPPI, PhosphoPoint, SPIKE, Wang; PMID 10719365, 12529334, 10022865, 10491434, 10580009, 11556834, 11900540, 15065884, 17353931, 17517622, 17881001, 17909018, 17955473, 24855949, 26496610, 32707033, 33961781, 35271311, 8259215, 9228064, 9529249, 15232106, 10585280, 23455922, 23602568, 26186194, 28042499, 17145710]
CDK6 (Cyclin-dependent kinase 6) acts on CDKN2A [BioGRID, DIP, HINT, HPRD, IntAct, Lit-BM-17, PhosphoPoint, SPIKE, Wang; PMID 11739795, 9751050, 10022865, 10491434, 11556834, 17881001, 17909018, 17955473, 24855949, 32707033, 33961781, 35271311, 9380698, 15232106, 23602568, 26186194, 16713569]
MYC (Myc proto-oncogene protein) inhibits (majority of sources) or activates CDKN2A [ACSN, Cui2007, HINT, HPRD, KEGG, SPIKE, Wang; PMID 10373560, 10504341, 11283613, 12738781, 15095404, 17558397, 17873522, 17936558, 19815509, 19901969, 20551172, 21406394, 9308237, 9312026, 16410719, 15361884, 12209154]
NPM1 (Nucleophosmin) inhibits (majority of sources) or activates CDKN2A [ACSN, HINT, InnateDB, SIGNOR, SPIKE; PMID 20208519, 15989956, 16679321, 16957780, 23851489, 25600590, 29283500, 19901969, 16199867, 15289458, 16915296]
BMI1 (Polycomb complex protein BMI-1) inhibits (majority of sources) or activates CDKN2A [ACSN, SPIKE, Wang; PMID 11283613, 15640618, 17936558, 20818389, 21383063, 21678481, 21685941, 22796940, 9308237, 19404261]
E2F1 (Transcription factor E2F1) activates (majority of sources) or inhibits CDKN2A [ACSN, BioGRID, Cui2007, DIP, HINT, HPRD, SPIKE, Wang; PMID 11034215, 12446760, 15175242, 16135794, 11314038, 12082609, 34591642, 11883935, 18319725]
SERTAD1 (SERTA domain-containing protein 1) inhibits CDKN2A [ACSN, HINT, HPRD, Lit-BM-17; PMID 11960696, 8001816, 8078588, 8259215, 8741839, 10580009, 15065884]
ZBTB17 (Zinc finger and BTB domain-containing protein 17) acts on CDKN2A [ACSN, InnateDB, Lit-BM-17; PMID 11283613, 15095404, 17936558, 19815509, 19901969, 9308237, 9312026]
TP53 (Cellular tumor antigen p53) activates or inhibits CDKN2A [Cui2007, DIP, HINT, InnateDB, IntAct, KEGG, Wang; PMID 12640129, 9724636, 10706102, 22653443, 12740913]
ATR (Serine/threonine-protein kinase ATR) acts on CDKN2A [PhosphoSite, iPTMnet, phosphoELM; PMID 12529334, 20152798, 21270107, 28120917]
E2F3 (Transcription factor E2F3) activates (majority of sources) or inhibits CDKN2A [ACSN, SPIKE, Wang; PMID 15175242, 15177020, 11883935, 18319725]
PSMC3 (26S proteasome regulatory subunit 6A) activates CDKN2A [HPRD, Lit-BM-17, SPIKE; PMID 14665636, 17334400, 18805416, 16713569]
TWIST1 (Twist-related protein 1) inhibits CDKN2A [ACSN, Cui2007, SPIKE, Wang; PMID 15640618, 20818389, 22796940, 17690110]
IKBKB (Inhibitor of nuclear factor kappa-B kinase subunit beta) inhibits CDKN2A [PhosphoSite, REACH, SIGNOR, Sparser, iPTMnet, phosphoELM; PMID 20152798, 21619050, 29292732]
PRKCA (Protein kinase C alpha type) acts on CDKN2A [PhosphoSite, iPTMnet; PMID 23308265, 25723571, 29728595]
CDC7 (Cell division cycle 7-related protein kinase) acts on CDKN2A [HPRD, Lit-BM-17, PhosphoPoint, SPIKE; PMID 15232106, 17145710]
E2F2 (Transcription factor E2F2) activates CDKN2A [ACSN, SPIKE; PMID 11883935, 18319725]
E2F4 (Transcription factor E2F4) activates CDKN2A [ACSN, SPIKE; PMID 12766778, 18319725]
PSME3 (Proteasome activator complex subunit 3) inhibits CDKN2A [BioGRID, SPIKE; PMID 31565481, 18805416]
TRIP12 (E3 ubiquitin-protein ligase TRIP12) inhibits CDKN2A [ACSN, DIP, HINT, IntAct, SIGNOR; PMID 20208519, 23034180]
DAPK1 (Death-associated protein kinase 1) activates CDKN2A [SPIKE, Wang; PMID 11146619]
ETS2 (Protein C-ets-2) activates CDKN2A [SPIKE; PMID 11234019]
EZH2 (Histone-lysine N-methyltransferase EZH2) inhibits CDKN2A [SPIKE; PMID 20574448]
MAPK10 (Mitogen-activated protein kinase 10) acts on CDKN2A [InnateDB, Lit-BM-17, PhosphoPoint; PMID 16007099]
MAPK8 (Mitogen-activated protein kinase 8) acts on CDKN2A [InnateDB, Lit-BM-17, PhosphoPoint; PMID 16007099]
MKRN1 (E3 ubiquitin-protein ligase makorin-1) inhibits CDKN2A [SIGNOR; PMID 23104211]
Signalling regulators without a cited paper, each activates CDKN2A: ABL1, CYTH3, ETV4 [Cui2007, Wang]; CDC25A, MAPK14, RRAS2 [KEGG]; CTCF, FOSL1, GIT1, JUN, JUNB, JUND, SMAD3 [Wang]
Signalling regulators without a cited paper, each inhibits CDKN2A: ASAP1, TBX2 [Cui2007, Wang]; CTNNB1, LEF1, RB1, TFDP1, TFDP2, TOPBP1, TP63, ZBTB7A [Wang]
E2F1 (Transcription factor E2F1) induces transcription of CDKN2A [ExTRI, NTNU.Curated, PAZAR, Pavlidis2021, ReMap, RegNetwork, TFactS, TRED, TRRUST, DoRothEA confidence A; PMID 10594030, 10914734, 11062467, 11314038, 11526499, 11705881, 11870517, 12695664, 12766778, 15175242, 15716352, 16211008, 17912037, 19115249, 19641316, 20580656, 20664976, 21765927, 22621932]
MYC (Myc proto-oncogene protein) activates (majority of sources) or inhibits CDKN2A [ExTRI, GEREDB, SIGNOR, TFactS, DoRothEA confidence D; PMID 10914736, 11062467, 11360201, 11507042, 11593429, 12835716, 15199070, 15361884, 16537449, 18762810, 19786833, 20023701, 20551174, 23277542, 23342141, 23722468, 24177224, 9212167]
ID1 (DNA-binding protein inhibitor ID-1) represses transcription of CDKN2A [ExTRI, GEREDB, NTNU.Curated, TFactS; PMID 11234019, 11427735, 11507043, 15064751, 15138269, 17565736, 17639499, 18240291, 19567783, 20484992, 21933340, 22025288, 22714536, 24177224]
DNMT1 (DNA (cytosine-5)-methyltransferase 1) activates (majority of sources) or inhibits CDKN2A [ExTRI, GEREDB, NTNU.Curated, TRRUST, DoRothEA confidence D; PMID 17490527, 17575144, 17934516, 18038118, 20620135, 21572997, 21868513, 22355787, 22461910, 23249948, 23554223, 24025864]
TBX3 (T-box transcription factor TBX3) represses transcription of CDKN2A [ExTRI, GEREDB, NTNU.Curated, SIGNOR, TRRUST, DoRothEA confidence D; PMID 11748239, 15300007, 15781639, 17265068, 17630961, 18025091, 18245468, 18356246, 20624445, 22039763, 25211658]
TBX2 (T-box transcription factor TBX2) represses transcription of CDKN2A [DoRothEA-A, ExTRI, GEREDB, GOA, NTNU.Curated, SIGNOR, TFactS, TRRUST, DoRothEA confidence A; PMID 11062467, 15300007, 15781639, 16730707, 17630961, 18762810, 19216023, 20348948, 20624445, 25211658]
SP1 (Transcription factor Sp1) induces transcription of CDKN2A [DoRothEA-A, ExTRI, HTRI, HTRIdb, TRRUST, DoRothEA confidence A; PMID 10649433, 12134028, 15067344, 16239970, 17225865, 17370299, 19115249, 21830402, 22025288]
FOSB+JUN complex induces transcription of CDKN2A [DoRothEA-A, ExTRI, GEREDB, HTRI, NTNU.Curated, TRRUST; PMID 10856241, 15688012, 16966326, 17370299, 19340300, 21555589, 8622894]
FOSB+JUNB complex induces transcription of CDKN2A [DoRothEA-A, ExTRI, GEREDB, HTRI, NTNU.Curated, TRRUST; PMID 10856241, 15688012, 16966326, 17370299, 19340300, 21555589, 8622894]
FOSB+JUND complex induces transcription of CDKN2A [DoRothEA-A, ExTRI, GEREDB, HTRI, NTNU.Curated, TRRUST; PMID 10856241, 15688012, 16966326, 17370299, 19340300, 21555589, 8622894]
FOSL1+JUN complex induces transcription of CDKN2A [DoRothEA-A, ExTRI, GEREDB, HTRI, NTNU.Curated, TRRUST; PMID 10856241, 15688012, 16966326, 17370299, 19340300, 21555589, 8622894]
FOSL1+JUNB complex induces transcription of CDKN2A [DoRothEA-A, ExTRI, GEREDB, HTRI, NTNU.Curated, TRRUST; PMID 10856241, 15688012, 16966326, 17370299, 19340300, 21555589, 8622894]
FOSL1+JUND complex induces transcription of CDKN2A [DoRothEA-A, ExTRI, GEREDB, HTRI, NTNU.Curated, TRRUST; PMID 10856241, 15688012, 16966326, 17370299, 19340300, 21555589, 8622894]
FOSL2+JUN complex induces transcription of CDKN2A [DoRothEA-A, ExTRI, GEREDB, HTRI, NTNU.Curated, TRRUST; PMID 10856241, 15688012, 16966326, 17370299, 19340300, 21555589, 8622894]
FOSL2+JUNB complex induces transcription of CDKN2A [DoRothEA-A, ExTRI, GEREDB, HTRI, NTNU.Curated, TRRUST; PMID 10856241, 15688012, 16966326, 17370299, 19340300, 21555589, 8622894]
FOSL2+JUND complex induces transcription of CDKN2A [DoRothEA-A, ExTRI, GEREDB, HTRI, NTNU.Curated, TRRUST; PMID 10856241, 15688012, 16966326, 17370299, 19340300, 21555589, 8622894]
FOS+JUN complex induces transcription of CDKN2A [DoRothEA-A, ExTRI, GEREDB, HTRI, NTNU.Curated, TRRUST; PMID 10856241, 15688012, 16966326, 17370299, 19340300, 21555589, 8622894]
FOS+JUNB complex induces transcription of CDKN2A [DoRothEA-A, ExTRI, GEREDB, HTRI, NTNU.Curated, TRRUST; PMID 10856241, 15688012, 16966326, 17370299, 19340300, 21555589, 8622894]
FOS+JUND complex induces transcription of CDKN2A [DoRothEA-A, ExTRI, GEREDB, HTRI, NTNU.Curated, TRRUST; PMID 10856241, 15688012, 16966326, 17370299, 19340300, 21555589, 8622894]
JUN complex induces transcription of CDKN2A [DoRothEA-A, ExTRI, GEREDB, HTRI, NTNU.Curated, TRRUST; PMID 10856241, 15688012, 16966326, 17370299, 19340300, 21555589, 8622894]
JUNB complex induces transcription of CDKN2A [DoRothEA-A, ExTRI, GEREDB, HTRI, NTNU.Curated, TRRUST; PMID 10856241, 15688012, 16966326, 17370299, 19340300, 21555589, 8622894]
JUNB+JUND complex induces transcription of CDKN2A [DoRothEA-A, ExTRI, GEREDB, HTRI, NTNU.Curated, TRRUST; PMID 10856241, 15688012, 16966326, 17370299, 19340300, 21555589, 8622894]
JUND complex induces transcription of CDKN2A [DoRothEA-A, ExTRI, GEREDB, HTRI, NTNU.Curated, TRRUST; PMID 10856241, 15688012, 16966326, 17370299, 19340300, 21555589, 8622894]
JUN+JUNB complex induces transcription of CDKN2A [DoRothEA-A, ExTRI, GEREDB, HTRI, NTNU.Curated, TRRUST; PMID 10856241, 15688012, 16966326, 17370299, 19340300, 21555589, 8622894]
JUN+JUND complex induces transcription of CDKN2A [DoRothEA-A, ExTRI, GEREDB, HTRI, NTNU.Curated, TRRUST; PMID 10856241, 15688012, 16966326, 17370299, 19340300, 21555589, 8622894]
DMTF1 (Cyclin-D-binding Myb-like transcription factor 1) induces transcription of CDKN2A [ExTRI, NTNU.Curated; PMID 10097151, 15601844, 17546045, 21062982, 21892281, 22039255]
RUNX1 (Runt-related transcription factor 1) induces transcription of CDKN2A [ExTRI, Pavlidis2021, SIGNOR; PMID 10851069, 12091906, 12732181, 18276842, 21757616, 23673926]
TP63 (Tumor protein 63) represses transcription of CDKN2A [ExTRI, HTRI, HTRIdb, NTNU.Curated, DoRothEA confidence D; PMID 19340300, 19554267, 19672307, 21093383, 8995628, 9151818]
ZBTB7A (Zinc finger and BTB domain-containing protein 7A) represses transcription of CDKN2A [ExTRI, GEREDB, NTNU.Curated, SIGNOR, TRRUST, DoRothEA confidence D; PMID 15662416, 17189472, 18596985, 19244234, 24382891]
DNMT3A (DNA (cytosine-5)-methyltransferase 3A) represses transcription of CDKN2A [ExTRI, SIGNOR, TRRUST; PMID 17490527, 19786833, 20620135, 26350239]
E2F3 (Transcription factor E2F3) induces transcription of CDKN2A [DoRothEA-A, ExTRI, HOCOMOCO, HTRI, HTRIdb, TFactS, DoRothEA confidence A; PMID 11883935, 15175242, 18663357, 19340300]
ETS1 (Protein C-ets-1) induces transcription of CDKN2A [ExTRI, KEGG, NTNU.Curated, TRRUST, DoRothEA confidence A; PMID 11234019, 17370299, 19240179, 22714536]
EZH2 (Histone-lysine N-methyltransferase EZH2) represses transcription of CDKN2A [ExTRI, TRRUST; PMID 19954516, 21572997, 23289480, 23826727]
JUNB (Transcription factor JunB) induces transcription of CDKN2A [DoRothEA-A, ExTRI, GEREDB, HTRI, HTRIdb, NTNU.Curated, TRRUST, DoRothEA confidence A; PMID 10856241, 16966326, 17370299, 19340300]
CTCF (Transcriptional repressor CTCF) represses transcription of CDKN2A [DoRothEA-A, ExTRI, GEREDB, HTRI, HTRIdb, PAZAR, DoRothEA confidence A; PMID 12524457, 19340300, 22025288]
ETS2 (Protein C-ets-2) induces transcription of CDKN2A [DoRothEA-A, ExTRI, HTRI, HTRIdb, NTNU.Curated, TRRUST, DoRothEA confidence A; PMID 11234019, 17370299, 19340300]
MITF (Microphthalmia-associated transcription factor) represses transcription of CDKN2A [ExTRI, PAZAR, TFactS, DoRothEA confidence A; PMID 15623583, 19067971, 1999537]
PAX6 (Paired box protein Pax-6) induces transcription of CDKN2A [ExTRI, Pavlidis2021; PMID 11584062, 17157287, 20053773]
FOXA1 (Hepatocyte nuclear factor 3-alpha) induces transcription of CDKN2A [ExTRI, HTRI, HTRIdb, NTNU.Curated, DoRothEA confidence D; PMID 19340300, 23443045]
FOXM1 (Forkhead box protein M1) represses transcription of CDKN2A [ExTRI, NTNU.Curated, TRRUST, DoRothEA confidence D; PMID 16314512, 22461910]
MEOX2 (Homeobox protein MOX-2) induces transcription of CDKN2A [ExTRI, HTRI, HTRIdb, DoRothEA confidence D; PMID 19340300, 22206000]
PBX1 (Pre-B-cell leukemia transcription factor 1) induces transcription of CDKN2A [ExTRI, NTNU.Curated, SIGNOR; PMID 15611658, 21746878]
PPARA (Peroxisome proliferator-activated receptor alpha) induces transcription of CDKN2A [ExTRI, NTNU.Curated; PMID 16239970, 18818403]
SMARCA1 (SWI/SNF-related matrix-associated actin-dependent regulator of chromatin subfamily A member 1) induces transcription of CDKN2A [ExTRI, TRRUST; PMID 14604992, 17026941]
SP3 (Transcription factor Sp3) induces transcription of CDKN2A [DoRothEA-A, ExTRI, HTRI, HTRIdb, TRRUST, DoRothEA confidence A; PMID 10649433, 17370299]
SPDEF (SAM pointed domain-containing Ets transcription factor) induces transcription of CDKN2A [ExTRI, HTRI, HTRIdb, DoRothEA confidence D; PMID 19340300, 20139077]
TCF3 (Transcription factor E2-alpha) induces transcription of CDKN2A [ExTRI, HTRI, HTRIdb, NTNU.Curated, DoRothEA confidence D; PMID 15138269, 20194619]
TWIST1 (Twist-related protein 1) represses transcription of CDKN2A [ExTRI, GEREDB, NTNU.Curated, TFe, DoRothEA confidence A; PMID 20818389, 22290439]
YY1 (Transcriptional repressor protein YY1) represses transcription of CDKN2A [ExTRI, GEREDB, NTNU.Curated; PMID 18558095, 22025288]
ZNF148 (Zinc finger protein 148) represses transcription of CDKN2A [ExTRI, NTNU.Curated, TRRUST, DoRothEA confidence D; PMID 19583777, 20230874]
AEBP2+EED+EZH2+RBBP4+SUZ12 complex represses transcription of CDKN2A [SIGNOR; PMID 22469984]
AFF4 (AF4/FMR2 family member 4) regulates transcription of CDKN2A [HTRIdb; PMID 19340300]
ASXL1 (Polycomb group protein ASXL1) induces transcription of CDKN2A [SIGNOR; PMID 29967380]
ATF2 (Cyclic AMP-dependent transcription factor ATF-2) induces transcription of CDKN2A [ExTRI, IntAct, NTNU.Curated, DoRothEA confidence D; PMID 18802055]
BCL11A (BCL11 transcription factor A) induces transcription of CDKN2A [HTRI, HTRIdb, DoRothEA confidence D; PMID 19340300]
BMI1 (Polycomb complex protein BMI-1) represses transcription of CDKN2A [SIGNOR; PMID 24392140]
CDX2 (Homeobox protein CDX-2) represses transcription of CDKN2A [ExTRI, NTNU.Curated; PMID 17468517]
CREB1 (Cyclic AMP-responsive element-binding protein 1) induces transcription of CDKN2A [HTRI, HTRIdb, DoRothEA confidence D; PMID 19340300]
CREB3 (Cyclic AMP-responsive element-binding protein 3) induces transcription of CDKN2A [HTRI, HTRIdb, DoRothEA confidence D; PMID 19340300]
CTBP1 (C-terminal-binding protein 1) represses transcription of CDKN2A [SIGNOR; PMID 23303449]
DBP (D site-binding protein) induces transcription of CDKN2A [HTRI, HTRIdb, DoRothEA confidence D; PMID 19340300]
DDB1 (DNA damage-binding protein 1) regulates transcription of CDKN2A [TRRUST; PMID 19208841]
DMRTA1 (Doublesex- and mab-3-related transcription factor A1) induces transcription of CDKN2A [HTRI, HTRIdb, DoRothEA confidence D; PMID 19340300]
E2F2 (Transcription factor E2F2) induces transcription of CDKN2A [ExTRI, NTNU.Curated, TFactS, DoRothEA confidence D; PMID 11883935]
EAPP (E2F-associated phosphoprotein) represses transcription of CDKN2A [TRRUST; PMID 15716352]
EGR2 (E3 SUMO-protein ligase EGR2) induces transcription of CDKN2A [HTRI, HTRIdb, DoRothEA confidence D; PMID 19340300]
ERG (Transcriptional regulator ERG) induces transcription of CDKN2A [HTRI, HTRIdb, DoRothEA confidence D; PMID 19340300]
ETV1 (ETS translocation variant 1) induces transcription of CDKN2A [HTRI, HTRIdb, DoRothEA confidence D; PMID 19340300]
FLI1 (Friend leukemia integration 1 transcription factor) induces transcription of CDKN2A [HTRI, HTRIdb, DoRothEA confidence D; PMID 19340300]
FOSL1 (Fos-related antigen 1) induces transcription of CDKN2A [ExTRI, NTNU.Curated, TFe, DoRothEA confidence A; PMID 15688012]
FOXO1 (Forkhead box protein O1) induces transcription of CDKN2A [ExTRI, NTNU.Curated; PMID 23574718]
GATA3 (Trans-acting T-cell-specific transcription factor GATA-3) induces transcription of CDKN2A [HTRI, HTRIdb, DoRothEA confidence D; PMID 19340300]
HDAC1 (Histone deacetylase 1) represses transcription of CDKN2A [TRRUST; PMID 23455154]
HDAC3 (Histone deacetylase 3) represses transcription of CDKN2A [TRRUST; PMID 18558095]
HDAC4 (Histone deacetylase 4) represses transcription of CDKN2A [TRRUST; PMID 18558095]
HDAC9 (Histone deacetylase 9) induces transcription of CDKN2A [TRRUST; PMID 19122829]
HOXA13 (Homeobox protein Hox-A13) induces transcription of CDKN2A [HTRI, HTRIdb, DoRothEA confidence D; PMID 19340300]
HOXD8 (Homeobox protein Hox-D8) induces transcription of CDKN2A [HTRI, HTRIdb, DoRothEA confidence D; PMID 19340300]
ID2 (DNA-binding protein inhibitor ID-2) induces transcription of CDKN2A [TFactS; PMID 17639499]
ID3 (DNA-binding protein inhibitor ID-3) induces transcription of CDKN2A [TFactS; PMID 17639499]
IRF6 (Interferon regulatory factor 6) induces transcription of CDKN2A [HTRI, HTRIdb, DoRothEA confidence D; PMID 19340300]
JDP2 (Jun dimerization protein 2) induces transcription of CDKN2A [ExTRI, GEREDB, NTNU.Curated; PMID 19233846]
JUN (Transcription factor Jun) induces transcription of CDKN2A [ExTRI, NTNU.Curated; PMID 21555589]
LEF1 (Lymphoid enhancer-binding factor 1) induces transcription of CDKN2A [HTRI, HTRIdb, DoRothEA confidence D; PMID 19340300]
LHX2 (LIM/homeobox protein Lhx2) induces transcription of CDKN2A [HTRI, HTRIdb, DoRothEA confidence D; PMID 19340300]
MAFB (Transcription factor MafB) induces transcription of CDKN2A [HTRI, HTRIdb, DoRothEA confidence D; PMID 19340300]
MEIS2 (Homeobox protein Meis2) induces transcription of CDKN2A [NTNU.Curated, SIGNOR; PMID 21746878]
MTA1 (Metastasis-associated protein MTA1) induces transcription of CDKN2A [ExTRI, TRRUST; PMID 21555589]
MTF2 (Metal-response element-binding transcription factor 2) induces transcription of CDKN2A [ExTRI, NTNU.Curated; PMID 21059868]
NEUROD2 (Neurogenic differentiation factor 2) induces transcription of CDKN2A [HTRI, HTRIdb, DoRothEA confidence D; PMID 19340300]
NFAT5 (Nuclear factor of activated T-cells 5) induces transcription of CDKN2A [HTRI, HTRIdb, DoRothEA confidence D; PMID 19340300]
NFKB1 complex represses transcription of CDKN2A [ExTRI, NTNU.Curated; PMID 17546045]
NFKB1+NFKB2 complex represses transcription of CDKN2A [ExTRI, NTNU.Curated; PMID 17546045]
NFKB1+REL complex represses transcription of CDKN2A [ExTRI, NTNU.Curated; PMID 17546045]
NFKB1+RELA complex represses transcription of CDKN2A [ExTRI, NTNU.Curated; PMID 17546045]
NFKB1+RELB complex represses transcription of CDKN2A [ExTRI, NTNU.Curated; PMID 17546045]
NFKB2 complex represses transcription of CDKN2A [ExTRI, NTNU.Curated; PMID 17546045]
NFKB2+REL complex represses transcription of CDKN2A [ExTRI, NTNU.Curated; PMID 17546045]
NFKB2+RELA complex represses transcription of CDKN2A [ExTRI, NTNU.Curated; PMID 17546045]
NFKB2+RELB complex represses transcription of CDKN2A [ExTRI, NTNU.Curated; PMID 17546045]
NFYA (Nuclear transcription factor Y subunit alpha) induces transcription of CDKN2A [HTRI, HTRIdb, DoRothEA confidence D; PMID 19340300]
NR3C1 (Glucocorticoid receptor) represses transcription of CDKN2A [ExTRI, NTNU.Curated; PMID 21390332]
NSD2 (Histone-lysine N-methyltransferase NSD2) induces transcription of CDKN2A [HTRI, HTRIdb; PMID 19340300]
PATZ1 (POZ-, AT hook-, and zinc finger-containing protein 1) induces transcription of CDKN2A [HTRI, HTRIdb, DoRothEA confidence D; PMID 19340300]
PLAGL1 (Zinc finger protein PLAGL1) induces transcription of CDKN2A [HTRI, HTRIdb, DoRothEA confidence D; PMID 19340300]
POU1F1 (Pituitary-specific positive transcription factor 1) induces transcription of CDKN2A [ExTRI, NTNU.Curated; PMID 22020338]
POU2F1 (POU domain, class 2, transcription factor 1) induces transcription of CDKN2A [HTRI, HTRIdb, DoRothEA confidence D; PMID 19340300]
POU5F1 (POU domain, class 5, transcription factor 1) represses transcription of CDKN2A [ExTRI, NTNU.Curated; PMID 23554223]
POU6F2 (POU domain, class 6, transcription factor 2) induces transcription of CDKN2A [HTRI, HTRIdb, DoRothEA confidence D; PMID 19340300]
PPARG (Peroxisome proliferator-activated receptor gamma) induces transcription of CDKN2A [ExTRI, GEREDB, NTNU.Curated; PMID 18544633]
PRDM10 (PR domain zinc finger protein 10) induces transcription of CDKN2A [HTRI, HTRIdb, DoRothEA confidence D; PMID 19340300]
PROX1 (Prospero homeobox protein 1) represses transcription of CDKN2A [ExTRI, GEREDB, NTNU.Curated; PMID 18571787]
RB1CC1 (RB1-inducible coiled-coil protein 1) regulates transcription of CDKN2A [TRRUST; PMID 21637919]
REL complex represses transcription of CDKN2A [ExTRI, NTNU.Curated; PMID 17546045]
RELA complex represses transcription of CDKN2A [ExTRI, NTNU.Curated; PMID 17546045]
RELA (Transcription factor p65) represses transcription of CDKN2A [ExTRI, NTNU.Curated; PMID 17546045]
RELA+RELB complex represses transcription of CDKN2A [ExTRI, NTNU.Curated; PMID 17546045]
RELB complex represses transcription of CDKN2A [ExTRI, NTNU.Curated; PMID 17546045]
REL+RELA complex represses transcription of CDKN2A [ExTRI, NTNU.Curated; PMID 17546045]
REL+RELB complex represses transcription of CDKN2A [ExTRI, NTNU.Curated; PMID 17546045]
SETBP1 (SET-binding protein) induces transcription of CDKN2A [HTRI, HTRIdb, DoRothEA confidence D; PMID 19340300]
SMARCA4 (SWI/SNF-related matrix-associated actin-dependent regulator of chromatin subfamily A member 4) induces transcription of CDKN2A [TRRUST; PMID 14604992]
SMARCB1 (SWI/SNF-related matrix-associated actin-dependent regulator of chromatin subfamily B member 1) induces transcription of CDKN2A [TRRUST; PMID 14604992]
SP2 (Transcription factor Sp2) induces transcription of CDKN2A [HTRI, HTRIdb, DoRothEA confidence D; PMID 19340300]
SPI1 (Transcription factor PU.1) induces transcription of CDKN2A [ExTRI, TFe, DoRothEA confidence A; PMID 16331260]
STAT6 (Signal transducer and activator of transcription 6) induces transcription of CDKN2A [HTRI, HTRIdb, DoRothEA confidence D; PMID 19340300]
TBX5 (T-box transcription factor TBX5) induces transcription of CDKN2A [JASPAR, SIGNOR, TRRUST, DoRothEA confidence A; PMID 20802524]
TCF7L2 (Transcription factor 7-like 2) induces transcription of CDKN2A [NTNU.Curated; PMID 17468517]
TFCP2 (Alpha-globin transcription factor CP2) induces transcription of CDKN2A [HTRI, HTRIdb, DoRothEA confidence D; PMID 19340300]
THAP7 (THAP domain-containing protein 7) induces transcription of CDKN2A [HTRI, HTRIdb, DoRothEA confidence D; PMID 19340300]
TRERF1 (Transcriptional-regulating factor 1) induces transcription of CDKN2A [HTRI, HTRIdb, DoRothEA confidence D; PMID 19340300]
VENTX (Homeobox protein VENTX) induces transcription of CDKN2A [ExTRI, GOA, NTNU.Curated; PMID 21325273]
YBX1 (Y-box-binding protein 1) represses transcription of CDKN2A [ExTRI, NTNU.Curated; PMID 24165022]
ZBTB16 (Zinc finger and BTB domain-containing protein 16) induces transcription of CDKN2A [ExTRI, NTNU.Curated; PMID 24821727]
ZBTB33 (Transcriptional regulator Kaiso) induces transcription of CDKN2A [HTRI, HTRIdb, DoRothEA confidence D; PMID 19340300]
ZBTB44 (Zinc finger and BTB domain-containing protein 44) induces transcription of CDKN2A [HTRI, HTRIdb, DoRothEA confidence D; PMID 19340300]
ZBTB48 (Zinc finger and BTB domain-containing protein 48) induces transcription of CDKN2A [ExTRI, NTNU.Curated; PMID 24382891]
ZEB1 (Zinc finger E-box-binding homeobox 1) represses transcription of CDKN2A [NTNU.Curated; PMID 20424117]
ZFP64 (Zinc finger protein 64) induces transcription of CDKN2A [HTRI, HTRIdb, DoRothEA confidence D; PMID 19340300]
ZIC2 (Zinc finger protein ZIC 2) induces transcription of CDKN2A [HTRI, HTRIdb, DoRothEA confidence D; PMID 19340300]
ZNF134 (Zinc finger protein 134) induces transcription of CDKN2A [HTRI, HTRIdb, DoRothEA confidence D; PMID 19340300]
ZNF135 (Zinc finger protein 135) induces transcription of CDKN2A [HTRI, HTRIdb, DoRothEA confidence D; PMID 19340300]
ZNF16 (Zinc finger protein 16) induces transcription of CDKN2A [HTRI, HTRIdb, DoRothEA confidence D; PMID 19340300]
ZNF184 (Zinc finger protein 184) induces transcription of CDKN2A [HTRI, HTRIdb, DoRothEA confidence D; PMID 19340300]
ZNF189 (Zinc finger protein 189) induces transcription of CDKN2A [HTRI, HTRIdb, DoRothEA confidence D; PMID 19340300]
ZNF274 (Neurotrophin receptor-interacting factor homolog) induces transcription of CDKN2A [HTRI, HTRIdb, DoRothEA confidence D; PMID 19340300]
ZNF277 (Zinc finger protein 277) induces transcription of CDKN2A [ExTRI, NTNU.Curated; PMID 20808772]
ZNF304 (Zinc finger protein 304) represses transcription of CDKN2A [SIGNOR; PMID 24623306]
ZNF384 (Zinc finger protein 384) induces transcription of CDKN2A [HTRI, HTRIdb, DoRothEA confidence D; PMID 19340300]
ZNF398 (Zinc finger protein 398) induces transcription of CDKN2A [HTRI, HTRIdb, DoRothEA confidence D; PMID 19340300]
ZNF417 (Zinc finger protein 417) induces transcription of CDKN2A [HTRI, HTRIdb, DoRothEA confidence D; PMID 19340300]
ZNF419 (Zinc finger protein 419) induces transcription of CDKN2A [HTRI, HTRIdb, DoRothEA confidence D; PMID 19340300]
ZNF653 (Zinc finger protein 653) induces transcription of CDKN2A [HTRI, HTRIdb, DoRothEA confidence D; PMID 19340300]
ZNF671 (Zinc finger protein 671) induces transcription of CDKN2A [HTRI, HTRIdb, DoRothEA confidence D; PMID 19340300]
ZSCAN18 (Zinc finger and SCAN domain-containing protein 18) induces transcription of CDKN2A [HTRI, HTRIdb, DoRothEA confidence D; PMID 19340300]
ZSCAN9 (Zinc finger and SCAN domain-containing protein 9) induces transcription of CDKN2A [HTRI, HTRIdb; PMID 19340300]
ZXDA (Zinc finger X-linked protein ZXDA) induces transcription of CDKN2A [HTRI, HTRIdb, DoRothEA confidence D; PMID 19340300]
ZXDC (Zinc finger protein ZXDC) induces transcription of CDKN2A [HTRI, HTRIdb, DoRothEA confidence D; PMID 19340300]
hsa-miR-125b targets the mRNA of CDKN2A [miRTarBase, miRecords; PMID 20347935, 23585871]
hsa-let-7g targets the mRNA of CDKN2A [miRTarBase; PMID 20309945]
hsa-miR-10b* targets the mRNA of CDKN2A [miRDeathDB, ncRDeathDB; PMID 21471404]
hsa-miR-10b-5p targets the mRNA of CDKN2A [miRDeathDB, miRTarBase, ncRDeathDB; PMID 21471404]
hsa-miR-24-3p targets the mRNA of CDKN2A [miRTarBase, miRecords; PMID 18365017]
Small molecules without a cited paper, each acts on CDKN2A: 11707110, 16222096, 36314, 3902, 42611257, 44462760, 44631912, 46220502, 5284616, 5330286, 5394, 60750, 6442177 [CancerDrugsDB]
Phosphorylation at Thr8 by PRKCA [PhosphoSite]
Binding partners, no direction known: CDC45 [HPRD, Lit-BM-17, SPIKE; PMID 15232106, 17145710]; CDC6 [HPRD, Lit-BM-17, SPIKE; PMID 15232106, 17145710]; CDKN2A [HINT, HPRD; PMID 29283500, 8755727, 8910511]; CDKN2A [ACSN, HINT, HPRD; PMID 12446760, 16135794, 29283500, 8755727, 8910511]; CDKN2AIP [BioGRID, DIP, HINT, HPRD, Lit-BM-17; PMID 12581788, 12154087, 17460193]; CRELD2 [InnateDB, Lit-BM-17; PMID 21988832]; DAXX [IntAct, SPIKE; PMID 18583933]; DEAF1 [InnateDB, Lit-BM-17; PMID 21988832]; E4F1 [HPRD, Lit-BM-17; PMID 12446718]; EGR1 [HPRD, SPIKE; PMID 19057511]; FOXM1 [SPIKE, Wang; PMID 15082532]; GMNN [HINT, HPRD, Lit-BM-17, SPIKE; PMID 27229929, 15232106, 17145710]; HIF1A [HINT, HPRD; PMID 11382768]; HNRNPU [InnateDB, Lit-BM-17; PMID 21988832]; HSP90AB1 [HINT, HPRD; PMID 16582619, 17955473]; MCM10 [HPRD, Lit-BM-17, SPIKE; PMID 15232106, 17145710]; MCM2 [HPRD, Lit-BM-17, SPIKE; PMID 15232106, 17145710]; MCM5 [HPRD, Lit-BM-17, SPIKE; PMID 15232106, 17145710]; ORC4 [HPRD, Lit-BM-17, SPIKE; PMID 15232106, 17145710]; PEX19 [HPRD, SPIKE; PMID 16582619, 11259404]; PPP1CB [Lit-BM-17, SPIKE; PMID 17274640, 17145710]; PPP1CC [Lit-BM-17, SPIKE; PMID 17274640, 17145710]; SLC4A1 [HPRD, IntAct, Lit-BM-17, SPIKE; PMID 15811326]; TDRD7 [InnateDB, Lit-BM-17; PMID 21988832]; UBA52 [DIP, HINT; PMID 20208519, 23851489]; UBC [BioGRID, DIP; PMID 28190767, 20208519, 23851489]; UBE2A [DIP, HPRD; PMID 12640129]; UBE2I [BioGRID, SPIKE; PMID 15876874, 16915296]; VHL [BioGRID, HINT, SPIKE; PMID 7604013, 17353931, 26211615, 17145710]; WRN [HPRD, SPIKE; PMID 15355988]
Binding partners, no direction known: ZNF420 [HINT, IntAct; PMID 20713054, 25691462]

Intercellular roles and location: adhesion, intracellular, transmembrane
SIGNOR pathways: Acute Myeloid Leukemia; Cell cycle: G1/S phase transition; Cell cycle: G2/M phase transition; Rhabdomyosarcoma